trans-4,5-epoxy-2(E)-decenal (Homo sapiens): relations recorded in Recon X
These relations were computed from reaction records, so a cited paper may support only one of the underlying steps.

trans-4,5-epoxy-2(E)-decenal reacts with octanoyloxidanyl [PMID 11742529].